Organism: Solanum lycopersicum
Source: GreenCells
Tissue: shoot apex

Published markers (20):
- Solyc08g066610.3:  -
- LOC101254968 (GDSL lipase):  -
- LOC543974 (ribulose bisphosphate carboxylase small chain 2A, chloroplastic):  -
- Solyc03g116650.3:  -
- Solyc07g008205.1:  -
- LOC101264980 (psbP domain-containing protein 1, chloroplastic):  -
- LOC101256723 (photosynthetic NDH subunit of lumenal location 1, chloroplastic):  -
- Solyc06g064980.3:  -
- LOC101250583 (auxin-binding protein ABP19a):  -
- RBCS4 (ribulose bisphosphate carboxylase small chain 3B, chloroplastic-like):  -
- LOC101254918 (auxin-binding protein ABP19a):  -
- Solyc06g064990.2:  -
- Solyc02g085940.4:  -
- Solyc11g009040.3:  -
- LOC101253431 (putative germin-like protein 2-1):  -
- LOC101253951 (putative germin-like protein 2-3):  -
- LOC101257273 (GDSL lipase):  -
- LOC101259227 (psbP-like protein 1, chloroplastic):  -
- rbcS1 (ribulose bisphosphate carboxylase small chain 1, chloroplastic):  -
- LOC101259233 (psbP domain-containing protein 2, chloroplastic):  -

Cell type: Mesophyll cells, shoot apex
